Regulated entity: Microprocessor complex
Type: complex
Organism: Homo sapiens
Identifier: SIGNOR-C356
Members: DGCR8, DROSHA

Curated causal relations that act on it:
1. DDX17 (Probable ATP-dependent RNA helicase DDX17) up-regulates the activity of Microprocessor complex (complex) by binding.
  Evidence (PMID 26045258; Homo sapiens): In addition, nuclear YAP has also been found to regulate miRNA processing. Nuclear YAP/TAZ bind and sequester DEAD box helicase 17 (DDX17) (also known as p72) to repress its association with Microprocessor, a complex that regulates miRNA processing (Figure 3B).
2. DDX5 (Probable ATP-dependent RNA helicase DDX5) up-regulates the activity of Microprocessor complex (complex) by binding.
  Evidence (PMID 34936874): Both the phosphorylation and sumoylation of DDX5 enhance the formation of a DDX5/Drosha/DGCR8 complex, thus promoting microRNA-10b processing.
3. DGCR8 (Microprocessor complex subunit DGCR8) is a component of Microprocessor complex (complex).
  Evidence (PMID 24581491; Homo sapiens, HaCaT cell): Microprocessor minimally comprises the ribonuclease DROSHA and its double-stranded RNA-binding partner DGCR8 (Denli et al., 2004; Gregory et al., 2004). Microprocessor recognizes pri-miRNA through the stem-loop (Zeng et al., 2005) and the stem-loop-ssRNA junction (Han et al., 2006), and cleaves both the 5′ and 3′ flanking segments to generate pre-miRNA.
4. DROSHA (Ribonuclease 3) is a component of Microprocessor complex (complex).
  Evidence (PMID 24581491; Homo sapiens, HaCaT cell): Microprocessor minimally comprises the ribonuclease DROSHA and its double-stranded RNA-binding partner DGCR8 (Denli et al., 2004; Gregory et al., 2004). Microprocessor recognizes pri-miRNA through the stem-loop (Zeng et al., 2005) and the stem-loop-ssRNA junction (Han et al., 2006), and cleaves both the 5′ and 3′ flanking segments to generate pre-miRNA.